Regulator: IMPDH2 (inosine monophosphate dehydrogenase 2)
Species: Homo sapiens
Database: CollecTRI2
Regulator class: other regulator or complex
Content: signed links from curated resources and from text mining of abstracts (ExTRI2); counts in brackets are statements of an increase or a decrease

Activated targets (2):
- MKI67 (marker of proliferation Ki-67): SIGNOR (2 up, 0 down); PMID 30518405
- CCND1 (cyclin D1): SIGNOR (2 up, 0 down); PMID 30518405

Repressed targets (2):
- CDKN1A (cyclin dependent kinase inhibitor 1A): SIGNOR (0 up, 3 down); PMID 30518405
- CDKN1B (cyclin dependent kinase inhibitor 1B): SIGNOR (0 up, 3 down); PMID 30518405
